# Hes1 (hes family bHLH transcription factor 1)

Organism: Mus musculus
Source: TRRUST v2
Content: regulatory links found by sentence-based text mining and checked by hand

Activated targets (1):
- Ascl1 (achaete-scute family bHLH transcription factor 1): PMID 10804175, 20506217

Repressed targets (4):
- Coro1a (coronin, actin binding protein 1A): PMID 16899237
- Cdkn1b (cyclin dependent kinase inhibitor 1B): PMID 15870295
- Cdkn1c (cyclin dependent kinase inhibitor 1C): PMID 16899237
- Map2 (microtubule-associated protein 2): PMID 19880519

Targets, direction not stated (1):
- Htr1a (5-hydroxytryptamine (serotonin) receptor 1A): PMID 18499474
